8 reactions in ModelSEED biochemistry, ordered through shared intermediates.

1. GDP-mannose => H2O + GDP-4-dehydro-D-rhamnose
  GDP-mannose 4,6-hydro-lyase (GDP-4-dehydro-6-deoxy-D-mannose-forming), rxn00642; EC 4.2.1.47
2. 2 H+ + GDP-4-dehydro-D-rhamnose <=> H2O + GDP-4-dehydro-3,6-dideoxymannose
  RXN-8954.c, rxn25264
3. H+ + GDP-4-dehydro-3,6-dideoxymannose + NADH-P-OR-NOP <=> GDP-L-colitose + NAD-P-OR-NOP
  RXN-8955.c, rxn25265; EC 1.1.1.356
4. NADPH + H+ + GDP-4-dehydro-3,6-dideoxymannose <=> NADP + GDP-L-colitose
  RXN-8955.c.metaexp.NADP_NADPH, rxn37384; dG'0 -2.2 +/- 0.4 kcal/mol (eQuilibrator)
5. NADH + H+ + GDP-4-dehydro-3,6-dideoxymannose <=> NAD + GDP-L-colitose
  RXN-8955.c.metaexp.NAD_NADH, rxn37385; EC 1.1.1.356; dG'0 -2.2 +/- 0.4 kcal/mol (eQuilibrator)
6. L-Glutamate + GDP-4-dehydro-D-rhamnose => H2O + 2-Oxoglutarate + H+ + 2-GDP-[(2S,3S,6R)-5-amino-6-methyl-3,6-dihydro-2H-pyran-3-ol]
  unnamed reaction, rxn41620
7. 2-GDP-[(2S,3S,6R)-5-amino-6-methyl-3,6-dihydro-2H-pyran-3-ol] <=> 2-GDP-[(2S,3S,6R)-5-imino-6-methyloxan-3-ol]
  unnamed reaction, rxn46571; dG'0 0.0 +/- 0.0 kcal/mol (eQuilibrator)
8. NH3 + GDP-4-dehydro-3,6-dideoxymannose => H2O + H+ + 2-GDP-[(2S,3S,6R)-5-imino-6-methyloxan-3-ol]
  unnamed reaction, rxn42791

These steps belong to the MetaCyc pathway GDP-L-colitose biosynthesis.
Classes: GDP-sugar Biosynthesis; Sugar Nucleotide Biosynthesis; Sugar Biosynthesis; Carbohydrate Biosynthesis
Contained in: superpathway of GDP-mannose-derived O-antigen building blocks biosynthesis